Reaction: H+ + NADPH + O2 + Bromobenzene <-> H2O + NADP+ + Bromobenzene-2,3-oxide (SABIO-RK)